Regulon: GutR regulon
Species: Streptococcus uberis 0140J
Database: RegPrecise 3
Biological process: Sorbitol utilization
Effector: HPr, phosphocarrier protein; GutB, sorbitol-specific PTS EIIB component
Regulator family: BglG
Regulator locus tag: SUB1704
Regulog: GutR - Streptococcaceae
Regulator type: Transcription factor
Regulation mode: activator
Size: 6 genes in 1 operons
Method: comparative genomics reconstruction; positions are relative to the first gene's start codon

Regulated operons:
- gutF-gutR-gutM-gutC-gutB-gutA. Site: AAAAAAG-(5)-CTTAATT at -72 (score 9). Genes: gutF (SUB1705): Sorbitol-6-phosphate 2-dehydrogenase (EC 1.1.1.140); gutR (SUB1704): Sorbitol utilization transcriptional regulator GutR, BglG family; gutM (SUB1703): Glucitol operon activator protein; gutC (SUB1702): Sorbitol-specific PTS, EIIC component (EC 2.7.1.69); gutB (SUB1701): Sorbitol-specific PTS, EIIB component (EC 2.7.1.69); gutA (SUB1700): Sorbitol-specific PTS, EIIA component (EC 2.7.1.69).
